Pathway figure: Metabolic Signature to Monitor Endothelial Cell Differentiation, Activation, and Vascular Organization
Paper: A Metabolic Signature to Monitor Endothelial Cell Differentiation, Activation, and Vascular Organization. Filipa Lopes-Coelho, et al. Biomedicines. 2022 Sep;10(9):2293. PMC9496047, F1

Caption: Cysteine supplementation may be involved in the promotion of cell proliferation in monocytes, abrogating differentiation. In environments with increased cysteine bioavailability, the glycine flux will be deviated to the pentose phosphate pathway (PPP), increasing the levels of ribose-5-phosphate (R5P) that contributes to nucleotide synthesis through the phosphoribosyl diphosphate pathway (PRPP). Since the nucleotide synthesis (de novo or savage) is dependent on ribose-5-phosphate for the PRPP, the shuttle from the folate/methionine cycle to the PPP will favor nucleotide demands essentially for cell proliferation. Although folate byproducts are needed for de novo nucleotide synthesis, PRPP is the rate-limiting reaction. In theory, proliferating cells will favor the PPP instead of the folate/methionine cycle to sustain the PRPP through R5P. Moreover, the more active PPP leads to more formate production (metabolite increased in cysteine-supplemented monocytes), and NADPH generated from the PPP will supply fatty acid synthesis and acetyl-CoA derived from acetate (metabolite decreases in cysteine-supplemented monocytes).
